A glycan

## Properties
- Mass: 1932.8
- Composition: (Gal)2 (GlcNAc)4 (Man)3 (Neu5Ac)1

## Reactions
- CMP-N-acetylneuraminate + G00837 <=> CMP + G00251 (R05906, EC 2.4.3.1)

The glycan described above: (Gal)2 (GlcNAc)4 (Man)3 (Neu5Ac)1
KEGG glycan G00837

## Cross-references
- CCSD
- :
- 2866
- 5371
- 5373
- 5374
- 5375
- 5378
- 5379
- 7100
- 12142
- 23766
- 40707
- 41765
- 41971
- 42190
- 46755
- GlyTouCan:
- G37591JC
- JCGGDB:
- JCGG-STR008325

## References
- Seok JS et al. Structures of the N-linked sugar chains in PAS-7 glycoprotein sharing the same protein core with PAS-6 glycoprotein from the bovine milk fat globule membrane. Biosci Biotechnol Biochem 65:901-12 (2001) PMID:11388471
